FKBP5 (FK506 binding protein 5)
Signalling relations curated in SPIKE. Organism: Homo sapiens.

Upstream: ATM regulates (effect not stated) FKBP5 by phosphorylation [Matsuoka 2007, PMID 17525332]
Upstream: AR activates (+) FKBP5 by transcription regulation [Velasco 2004, PMID 15131019]
Interacts with: MAP3K1 (Y2H) [PMID 14743216, 17145710]; IKBKE (Y2H) [PMID 14743216, 17145710]; MAP3K7 (Y2H) [PMID 14743216, 17145710]; REL (Y2H) [PMID 17145710]; CHUK (Y2H) [PMID 14743216, 17145710]